Relations of Homo sapiens LETMD1 in Comparative Toxicogenomics Database, through Pathway Commons

LETMD1 is affected by 17beta-estradiol [PMID 19484750, 31614463]; 2,3,7,8-tetrachlorodibenzodioxine [PMID 29704546]; acrolein [PMID 32699268, 32845096]; alpha-pinene [PMID 32699268]; benzo[a]pyrene [PMID 27901495]; bisphenol A [PMID 22576693, 33376534, 34947998]; cisplatin [PMID 27594783]; diuron [PMID 35967413]; doxorubicin [PMID 29803840]; ethyl methanesulfonate [PMID 23649840]; hydrogen peroxide [PMID 20044591]; methyl methanesulfonate [PMID 23649840]; methylmercury chloride [PMID 28001369]; ozone [PMID 32699268, 32845096]; sunitinib [PMID 31533062]; tunicamycin [PMID 22378314, 29453283]; valproic acid [PMID 23179753, 25979313, 28001369, 29154799]; volatile organic compound [PMID 32699268].